Pathway: selenocysteinyl-tRNA(Sec) biosynthesis
Organism: Phenylobacterium zucineum (strain HLK1)

Class: Aminoacyl-tRNA biosynthesis

Sub-pathway: L-seryl-tRNA(Sec) from L-serine and tRNA(Sec)
Step 1 of 1: Serine--tRNA ligase, gene serS (PHZ_c1960), UniProt B4RDI1, EC 6.1.1.11
  tRNA(Ser) + L-serine + ATP = L-seryl-tRNA(Ser) + AMP + diphosphate + H(+) [RHEA:12292]
  tRNA(Sec) + L-serine + ATP = L-seryl-tRNA(Sec) + AMP + diphosphate + H(+) [RHEA:42580]
  Location: Cytoplasm
  Function: Catalyzes the attachment of serine to tRNA(Ser). Is also able to aminoacylate tRNA(Sec) with serine, to form the misacylated tRNA L-seryl-tRNA(Sec), which will be further converted into selenocysteinyl-tRNA(Sec).
  Evidence for the pathway: by sequence model
